Drug: Cloxacillin (INN)
KEGG drug D07733
Also called: Orbenin (TN)

Properties
  Formula: C19H18ClN3O5S
  Exact mass: 435.0656
  Mol weight: 435.88

Efficacy
  Antibacterial, Cell wall biosynthesis inhibitor

Targets
  penicillin binding protein

Pathways of the targets
  Peptidoglycan biosynthesis (ko00550)

Class
  Antibacterial
  DG01710  beta-Lactam antibiotic
  DG01713  Penicillin skeleton group
  DG01480  Penicillin
  DG01779  beta-Lactamase resistant penicillin

Classification
  Anatomical Therapeutic Chemical (ATC) classification > J ANTIINFECTIVES FOR SYSTEMIC USE > J01 ANTIBACTERIALS FOR SYSTEMIC USE > J01C BETA-LACTAM ANTIBACTERIALS, PENICILLINS > J01CF Beta-lactamase resistant penicillins > J01CF02 Cloxacillin
  Drug groups > Antibacterial > DG01710  beta-Lactam antibiotic > DG01713  Penicillin skeleton group > DG01480  Penicillin > DG00541  Cloxacillin
  Drug groups > Antibacterial > DG01779  beta-Lactamase resistant penicillin > DG00541  Cloxacillin
  Antimicrobials > Antibacterials > Cell wall biosynthesis inhibitor, beta-lactam > beta-Lactamase resistant penicillin

Comment
  Same as: C06923
  ATC code: J01CF02
  Chemical structure group: DG00541

Cross-references
  CAS: 61-72-3
  PubChem: 51092029
  PDB-CCD: CXN[PDBj]
  LigandBox: D07733
  NIKKAJI: J4.818F
